# probable acetyl transferase (PA2631); also called yjcF

Organism: Pseudomonas aeruginosa PAO1
Location: Cytoplasmic
Specific function: N-acetyltransferase activity

## Gene Ontology
Function: N-acetyltransferase activity